Sufentanil Drug Metabolism Action Pathway (SMP0143152, PW144820)

Organism: Homo sapiens
Category: Metabolite Pathway / Drug Action

Compounds and other labels in the diagram
Sufentanil